3alpha-hydroxy-7-oxo-5beta-cholan-24-oate (cpd35610) in ModelSEED biochemistry

formula C24H37O4, charge -1, mass 389.554; SMILES C[C@H](CCC(=O)[O-])[C@H]1CC[C@H]2[C@@H]3C(=O)C[C@@H]4C[C@H](O)CC[C@]4(C)[C@H]3CC[C@]12C; InChIKey DXOCDBGWDZAYRQ-AURDAFMXSA-M

Synonyms: (3alpha,5beta)-3-hydroxy-7-oxocholan-24-oate; 7-dehydrochenodeoxycholate; 7-ketolithocholate; 7-oxo-3alpha-hydroxy-5beta-cholan-24-oate; 7-oxolithocholate

MetaCyc CPD-17275; ChEBI 78605

Formed in:
- NAD + Chenodiol <=> NADH + H+ + 3alpha-hydroxy-7-oxo-5beta-cholan-24-oate (rxn42818)
- NADP + Ursodiol <=> NADPH + H+ + 3alpha-hydroxy-7-oxo-5beta-cholan-24-oate (rxn45750)
- NAD + Ursodiol <=> NADH + H+ + 3alpha-hydroxy-7-oxo-5beta-cholan-24-oate (rxn51478)
- NADP + Chenodiol <=> NADPH + H+ + 3alpha-hydroxy-7-oxo-5beta-cholan-24-oate (rxn53575)